Organism: Acinetobacter baumannii (strain SDF)

Member: Fructose-1,6-bisphosphatase class 1, gene fbp (ABSDF0905), UniProt B0VT80, EC 3.1.3.11
  beta-D-fructose 1,6-bisphosphate + H2O = beta-D-fructose 6-phosphate + phosphate [RHEA:11064]
  Cofactors: Mg(2+)
  Location: Cytoplasm
  Evidence for the pathway: by sequence model
Member: Phosphoenolpyruvate carboxykinase [GTP], gene pckG (ABSDF0809), UniProt B0VSN6, EC 4.1.1.32
  oxaloacetate + GTP = phosphoenolpyruvate + GDP + CO2 [RHEA:10388]
  Cofactors: Mn(2+)
  Location: Cytoplasm
  Function: Catalyzes the conversion of oxaloacetate (OAA) to phosphoenolpyruvate (PEP), the rate-limiting step in the metabolic pathway that produces glucose from lactate and other precursors derived from the citric acid cycle.
  Evidence for the pathway: by sequence model
Member: Glucose-6-phosphate isomerase, gene pgi (ABSDF0081), UniProt B0VMS2, EC 5.3.1.9
  alpha-D-glucose 6-phosphate = beta-D-fructose 6-phosphate [RHEA:11816]
  Location: Cytoplasm
  Evidence for the pathway: by sequence model
Member: Triosephosphate isomerase, gene tpiA (ABSDF3187), UniProt B0VLU6, EC 5.3.1.1
  D-glyceraldehyde 3-phosphate = dihydroxyacetone phosphate [RHEA:18585]
  Location: Cytoplasm
  Function: Involved in the gluconeogenesis. Catalyzes stereospecifically the conversion of dihydroxyacetone phosphate (DHAP) to D-glyceraldehyde-3-phosphate (G3P).
  Evidence for the pathway: by sequence model

Pathway: gluconeogenesis (carbohydrate biosynthesis) in Acinetobacter baumannii (strain SDF).
